Glial cell line-derived neurotrophic factor family ligands (GFLs) signaling
Small Molecules and Peptides Targeting Glial Cell Line-Derived Neurotrophic Factor Receptors for the Treatment of Neurodegeneration. Yulia A. Sidorova, et al. Int J Mol Sci. 2020 Sep;21(18):6575. PMC7554781, Figure 2

Glial cell line-derived neurotrophic factor family ligands (GFLs) signaling. The main signaling receptor for GFLs is receptor tyrosine kinase RET (REarranged in Transfection), which they activate upon binding to a glycosylphosphatidylinositol (GPI)-anchored coreceptor GDNF family receptor alpha (GFRα) or transmembrane GFRAL. RET subsequently activates classical receptor tyrosine kinase signaling pathways such as MAPK, AKT, JNK and Src, which are important for the cell survival and neurite outgrowth. In addition, GFLs in the presence of GFRα can signal via the neural adhesion molecule (NCAM) associated with the Fyn kinase, promoting cell migration and neurite outgrowth. GFLs via NCAM can also indirectly activate the fibroblast growth factor receptor (FGFR). Finally, GFLs can bind syndecan-3 and activate the Src pathway, contributing to neuronal precursor migration. Please, notice that the cognate GFRα receptor for persephin (PSPN) contains only two extracellular cysteine-rich domains. For simplification, this is not reflected in the scheme. Solid arrows indicate direct interactions and subsequent events, dotted arrows—indirect activation of certain pathways. GDNF—glial cell line-derived neurotrophic factor, NRTN—neurturin and ARTN—artemin. Created with BioRender.com.

Possible Homo sapiens genes, matched automatically to the figure's text: GDNF, NRTN, PSPN, ARTN, GDF15, RET, FYN, SRC
